EC 6.3.2.2: glutamate-cysteine ligase (BRENDA) (part 3 of 12)
Reaction: ATP + L-glutamate + L-cysteine = ADP + phosphate + gamma-L-glutamyl-L-cysteine
Molecular weight in Homo sapiens: 32000 Da (x * 72000 + x * 32000, denaturing SDS-PAGE) [Sriram 1993]; 72000 Da (x * 72000 + x * 32000, denaturing SDS-PAGE) [Sriram 1993]; 30700 Da (1 * 72800, heavy catalytic subunit, + 1 * 30700, light regulatory subunit, SDS-PAGE) [Griffith 1999]; 72800 Da (1 * 72800, heavy catalytic subunit, + 1 * 30700, light regulatory subunit, SDS-PAGE) [Griffith 1999]; 114000 Da (recombinant holoenzyme, gel filtration) [Tu 1998a]; 75000 Da (2 * 75000, recombinant wild-type and mutant enzymes, SDS-PAGE) [Tu 1998b]; 114000 Da (recombinant wild-type and mutant holoenzymes, gel filtration) [Tu 1998b]; 31000 Da (1 * 73000, about, catalytic subunit, + 1 * 31000, about, regulatory subunit, SDS-PAGE) [Wild 2000]; 73000 Da (1 * 73000, about, catalytic subunit, + 1 * 31000, about, regulatory subunit, SDS-PAGE) [Wild 2000]; 31000 Da (1 * 73000, about, GCLC, + 1 * 31000, about, GCLM) [Franklin 2008]; 73000 Da (1 * 73000, about, GCLC, + 1 * 31000, about, GCLM) [Franklin 2008]
pH optimum in Homo sapiens: 8 (assay at) [Tu 1998a, Tu 1998b, Hamilton 2003]; 7.5 (assay at) [Wild 1999]; 8.2 (assay at) [Misra 1998, Jackson 2010]; 8.6 [Chik 2005]
Temperature optimum in Homo sapiens: 37 °C (assay at) [Tu 1998a, Tu 1998b, Wild 1999, Hamilton 2003, Misra 1998, Li 2014, Song 2014]
Stability in Homo sapiens: enzyme is inactivated by freezing [Griffith 1999]; glycerol is required for enzyme stability during storage [Griffith 1999]; L-glutamate stabilizes the enzyme during purification, [Griffith 1999]; Mn2+ destabilizes the enzyme during purification [Griffith 1999]; activity of the holoenzyme and of the catalytic subunit is reduced by 20% and 10%, respectively, after 1 cycle of freezing and thawing [Tu 1998a]; freezing of the purified recombinant enzyme in solution results in irreversible inactivation [Misra 1998]; glycerol stabilizes [Misra 1998]
Storage in Homo sapiens: -20°C, purified enzyme, 25% glycerol, indefinitely stable [Griffith 1999]; 4°C, purified holoenzyme, 10% loss of activity after 1 week [Tu 1998a]; -20°C, 25% glycerol, 20 mM imidazole HCl buffer, pH 7.4, 1 mM EDTA, without freezing, stable for at least 1 year [Misra 1998]; 4°C, purified recombinant enzyme, 20 mM imidazole HCl buffer, pH 7.4, 1 mM EDTA, stable for at least 7 days [Misra 1998]
Crystal structure in Homo sapiens: homology model of the catalytic subunit of human glutamate cysteine ligase. Examination of the model suggests that post-translational modifications of cysteine residues may be involved in the regulation of enzymatic activity [Biterova 2009]
Cloning in Homo sapiens: DNA sequence determination and analysis, mapping to chromosome 6p12, heavy and light subunits, overexpression in Escherichia coli, individual or coexpression of the 2 subunits in COS cells, expression patterns, expression of several deletion mutants created fom the 5'-flanking region of the gene in human hepatoblastoma HepG2 cells, overexpression in human leukemia HL-60 cells [Griffith 1999]; DNA sequence determination and analysis, mapping to chromosome 6p12, heavy and light subunits, overexpression in Escherichia coli, individual or coexpression of the 2 subunits in COS cells, expression patterns, expression of several deletion mutants created fom the 5'-flanking region of the gene in humen hepatoblastoma HepG2 cells, overexpression in human leukemia HL-60 cells [Griffith 1999]; coexpression of the His-tagged catalytic and regulatory subunits in Spodoptera frugiperda Sf9 cells via baculovirus infection, formation of the holoenzyme in the cells [Tu 1998a]; expression of the His-tagged wild-type enzyme and mutants in Spodoptera frugiperda Sf9 cells via baculovirus infection [Tu 1998b]; catalytic subunit DNA sequence determination and analysis, expression as His-tagged wild-type enzyme and mutant R127C in Rosetta cells, functional expression of wild-type and mutant enzyme in enzyme-deficient cells [Hamilton 2003]; expression of a construct consisting of 3.8 kb of the enzyme's heavy subunit gene promotor in front of luciferase as well as a fragment of the 5'-flanking sequence, transient expression in COS-1 cells [Myhrstad 2002]; DNA sequence determination and analysis, 2 genes encode the 2 subunits, chromosomal mapping to 6p12 and 1p21, constitutive expression, expression of the heavy subunit alone or in combination with the light subunit in mammalian cells reveals that the regulatory subunit improves the activity, genetic regulation involving AP-1, overview, expression of several constructs in HepG2 cells, signaling for enzyme expression [Wild 2000]; coexpression of the catalytic and the regulatory subunit from 2 different plasmids in Escherichia coli BL21(DE3), intracellular assembly of the holoenzyme [Misra 1998]; DNA sequence determination and analysis, heterodimer of a catalytic subunit and a regulatory subunit, encoded by 2 genes: GLCLC for the catalytic subunit, and GLCLR for the regulatory subunit, GLCLC polymorphism and existence of 5 alleles as defined by the trinucleotide repeat, which exhibits a range of 4 to 10 uninterrupted repeat, genotyping for the repeat of 60 tumor cancer cell lines, overview [Walsh 2001]
Cloning in Homo sapiens: generation of C57Bl/6 mice that conditionally overexpress glutamate-cysteine ligase [Benassi 2007]; genes gclc and gclm, genotyping, analysis of correlation between genotype and smoking effects, overview [Siedlinski 2008]; genes gclC and gclM, genotyping in healthy individuals and in schizophrenia patients, overview [Kishi 2008]; genes gclC and gclM, genotyping in healthy individuals and chronic obstructive pulmonary disease patients [Chappell 2008]; gene GCLC, semiquantitative expression analysis in endothelial cells [Langston 2008]; gene GCLC, DNA and amino acid sequence determination and analysis, genotyping [Nichenametla 2008]; transfection of COV-434 granulosa tumour cell with vectors designed for the constitutive expression of Gcl catalytic subunit, Gcl modifier subunit, or both Gcl catalytic subunit and Gcl modifier subunit [Cortes-Wanstreet 2009]; transfecttion of embryonic fibroblast from GCLC null mice and expression in Saccharomyces cerevisiae [Willis 2011]; both regulatory subunit GCLM and catalytic subunit GCLC [Backos 2011]; genes GCLC and GCLM, quantitative RT-PCR expression analysis in biopsy samples from head and neck squamous cell carcinoma tissues and adjacent normal tissues [Dequanter 2016]; expressed in in GCS30 cells [Lin 2018]
Purification in Homo sapiens: from erythrocyte, from malignant astrocytoma cell line, recombinant from Escherichia coli to homogeneity [Griffith 1999]; recombinant His-tagged holoenzyme and individual subunits from Sf9 insect cells [Tu 1998a]; recombinant His-tagged wild-type and mutant enzymes from Sf9 insect cells [Tu 1998b]; recombinant His-tagged wild-type and mutant R127C enzyme from Rosetta cells [Hamilton 2003]; recombinant holoenzyme from Escherichia coli, to homogeneity [Misra 1998]
Application in Homo sapiens: medicine (enzyme inhibitor L-buthionine-S-sulfoximine is used to modulate GSH levels in cancer patients, overview) [Griffith 1999]; medicine (gamma-GCS gene is the downstream target of c-Myc oncoprotein, driving the response to ROS-inducing drugs. gamma-GCS impairment might specifically sensitize high c-Myc tumor cells to chemotherapy) [Benassi 2007]; pharmacology (co-treatment by indomethacin and doxorubicin increases the cytotoxicitiy of doxorubicin by decreasing the intracellular contents of glutathione and its conjugates with decreasing expression of gamma-glutamylcysteine synthetase. Indomethacin inhibits the gamma-glutamylcysteine synthetase promoter activity.) [Asano 2009]; medicine (model to explain adenosine triphosphate depletion during cystinosis. In the absence of cysteine, enzyme gamma-glutamyl cysteine synthetase forms 5-oxoproline, and the 5-oxoproline is converted into glutamate by the ATP-dependant enzyme, 5-oxoprolinase. Thus, in cysteine-limiting conditions, glutamate is cycled back into glutamate via 5-oxoproline at the cost of two ATP molecules without production of glutathione and this is the cause of the decreased levels of glutathione synthesis, as well as the ATP depletion observed in these cells. The model is also compatible with the differences seen in the human patients and the mouse model of cystinosis, where renal failure is not observed) [Kumar 2010]; medicine (the presence of at least one T allele in the -129 C/T polymorphism of the GCL catalytic subunit gene is independently associated with non-alcoholic steatohepatitis) [Oliveira 2010]; medicine (the catalytic subunit of gamma-glutamylcysteine synthetase heavy chain may represent a prime target for overcoming anticancer drugs and radiotherapy resistance for hepatocellular carcinoma cells) [Lin 2018]
Names used in Homo sapiens: gamma-GCS [Griffith 1999, Hamilton 2003, Mari 2000, Misra 1998, Tiitto 2004, Das 2006, Lin 2018]; gamma-Glutamylcysteine synthetase [Griffith 1999, Hamilton 2003, Dickinson 2002, Wild 2000, Mari 2000, Misra 1998, Tiitto 2004, Li 2014]; GLCL [Tu 1998a, Tu 1998b, Wild 2000]; gamma-glutamycysteine synthetase [Wild 1999]; GCS [Wild 1999, Myhrstad 2002, Dickinson 2002, Wild 2000]; gamma-glutaminylcysteine synthetase [Myhrstad 2002]; GCL [Dickinson 2002, Walsh 2001, Rinna 2008, Siedlinski 2008, Zhang 2008, Chappell 2008, Langston 2008, Nichenametla 2008, Franklin 2008, Jackson 2010, Sikalidis 2014, Li 2014, Song 2014, Dequanter 2016]; GLCLC [Walsh 2001]; GLCLR [Walsh 2001]; gamma-glutamylcysteine ligase [Chik 2005, Langston 2008, Nichenametla 2008]; glutamate cysteine ligase [Rinna 2008, Zhang 2008, Franklin 2008, Liu 2008, Jackson 2010, Li 2014, Song 2014]; glutamate-cysteine ligase [Siedlinski 2008]; GCLC (GCL catalytic subunit) [Willis 2011]; GCLC [Li 2014]; GCLM [Li 2014]; gamma-GCSh (catalytic subunit of gamma-glutamylcysteine synthetase heavy chain) [Lin 2018]; gamma-glutamylcysteine synthase [Lin 2018]

Protein in Rattus norvegicus: studied in [Huang 1988, Moore 1987, Seelig 1985a, Seelig 1985b, Seelig 1984a, Seelig 1984b, Seelig 1984c, Griffith 1979a, Griffith 1979b, Sekura 1977, Orlowski 1971, Richman 1973, Davis 1973, Yip 1976, Simondsen 1986, Chang 1996, Chang 1994, Huang 1993a, Huang 1993b, Gegg 2002, Yang 2002, Lee 2006, Hansen 2004, Dasgupta 2007, Petrovic 2009]; studied in [Chen 2010, Morita 2009, Park 2010b, Huang 2010, Sikalidis 2014]; Gclc (P19468), Gclm (P48508) (Gclc (P19468): heavy, catalytic subunit; Gclm (P48508): light, regulatory subunit) [Griffith 1999]; male F344 rats [Huber 2002]; male sprague-dawley rats [Huang 2000]; 2 subunits encoded by 2 genes [Wild 2000]; male Lewis rats [Shukla 2000]; Gclc (P19468) [Tsai-Turton 2005, Chik 2005]; Sprague-Dawley rats [Wu 2008]; male Wistar rats, genes GCLC and GCLM [Pereda 2008]; genes gclC and gclM encoding the two subunits of the enzyme [Franklin 2008]; Gclc (P19468) (female Sprague-Dawley rats; Gclc (P19468): Sprague-Dawley rats, female) [Kaufmann 2008]; Gclc (P19468) (catalytic subunit) [Hosomi 2010]; Gclc (P19468), Gclm (P48508) (genes GCLC and GCLM encoding heavy and light chain subunits) [Ferguson 2016]
Reaction and mechanism in Rattus norvegicus: ATP + L-glutamate + L-cysteine = ADP + phosphate + gamma-L-glutamyl-L-cysteine (tri tri sequential mechanism) [Davis 1973]; ATP + L-glutamate + L-cysteine = ADP + phosphate + gamma-L-glutamyl-L-cysteine (partially random mechanism in which ATP is the obligatory first substrate and both amino acids bind in a random order to the enzyme*ATP complex. Formation of the enzyme*substrate quarternary complex is necessary prior to release of products) [Yip 1976]; ATP + L-glutamate + L-cysteine = ADP + phosphate + gamma-L-glutamyl-L-cysteine (enzyme-bound reaction intermediate is a gamma-glutamyl-phosphate, active site cysteine, catalytic mechanism, active site and substrate binding, Lys38 is an active site residue in the glutamyl binding site, His150 is essential for activity) [Griffith 1999]
Natural substrates and products in Rattus norvegicus: ATP + L-Glu + L-Cys -> ? (glutathione biosynthesis) [Seelig 1985b]; ATP + L-Glu + L-Cys => ADP + phosphate + gamma-L-Glu-L-Cys (rate limiting and first step in glutathione biosynthesis, GSH metabolism, overview) [Griffith 1999]; GSH synthesis is controlled by the amount of enzyme, L-cysteine and by feedback inhibition exerted by GSH, regulation by dephosphorylation/phosphorylation [Griffith 1999]; ATP + L-Glu + L-Cys -> ADP + phosphate + gamma-L-Glu-L-Cys (rate-limiting step of the chemoprotective glutathione synthesis) [Huber 2002]; ATP + L-Glu + L-Cys -> ADP + phosphate + gamma-L-Glu-L-Cys (first step in glutathione biosynthesis) [Huang 2000]; ATP + L-Glu + L-Cys => ADP + phosphate + gamma-L-Glu-L-Cys (rate-limiting step in glutathione biosynthesis, regulation mechanism) [Wild 2000]; ATP + L-Glu + L-Cys -> ADP + phosphate + gamma-L-Glu-L-Cys (part of GSH biosynthesis) [Yang 2002]; ATP + L-Glu + L-Cys -> ADP + phosphate + gamma-L-Glu-L-Cys (first and rate limiting step in GSH de novo biosynthesis) [Shukla 2000]; ATP + L-glutamate + L-cysteine -> ADP + phosphate + gamma-L-glutamyl-L-cysteine (gonadotropins regulate expression of follicular glutamate cysteine ligase in a follicle stage-dependent manner and in a glutamate cysteine ligase subunit-dependent manner) [Tsai-Turton 2005]; differential regulation of glutamate-cysteine ligase subunit expression and increased holoenzyme formation in response to cysteine deprivation [Lee 2006]; ATP + L-glutamate + L-cysteine -> ADP + phosphate + gamma-L-glutamyl-L-cysteine (rate-limiting enzyme in glutathione synthesis) [Chik 2005]; ATP + L-glutamate + L-cysteine -> ADP + phosphate + gamma-L-glutamyl-L-cysteine (rate-limiting enzyme in GSH synthesis) [Hansen 2004]; ATP + L-glutamate + L-cysteine -> ADP + phosphate + gamma-L-glutamyl-L-cysteine (rate-limiting enzyme in glutathione biosynthesis) [Wu 2008]; ATP + L-glutamate + L-cysteine -> ADP + phosphate + gamma-L-glutamyl-L-cysteine (mechanisms in regulation of GCLC and GCLM expression, overview) [Pereda 2008]; induced acute edematous pancreatitis is characterized by marked glutathione depletion in the pancreas, and a rapid restoration of GSH levels involving the enzyme, overview [Pereda 2008]; ATP + L-glutamate + L-cysteine -> ADP + phosphate + gamma-L-glutamyl-L-cysteine (first rate-limiting step in GSH biosynthesis, GCL is a major determinant of cellular GSH levels, pathway overview) [Franklin 2008]; post-translational regulation of GCL, overview [Franklin 2008]
Natural substrates and products in Rattus norvegicus: ATP + L-glutamate + L-cysteine -> ADP + phosphate + gamma-L-glutamyl-L-cysteine [Kaufmann 2008]; tumor development in gut tissue does not affect GCS enzyme activity [Kaufmann 2008]; ATP + L-glutamate + L-cysteine -> ADP + phosphate + L-glutamyl-L-cysteine [Sikalidis 2014]
Substrates and products in Rattus norvegicus: ATP + L-Glu + beta-chloro-L-Ala -> ADP + phosphate + gamma-L-Glu-L-beta-chloro-L-Ala [Huang 1988, Seelig 1985b]; ATP + L-Glu + L-2-aminobutanoate -> ADP + phosphate + gamma-L-Glu-2-aminobutanoate [Huang 1988, Seelig 1985b, Seelig 1984b, Orlowski 1971]; ATP + L-Glu + L-Cys -> ADP + phosphate + gamma-L-Glu-L-Cys [Huang 1988, Moore 1987, Seelig 1985a, Seelig 1985b, Seelig 1984a, Seelig 1984b, Seelig 1984c, Griffith 1979a, Griffith 1979b, Sekura 1977, Orlowski 1971, Richman 1973, Davis 1973, Yip 1976, Simondsen 1986, Chang 1996, Chang 1994, Huang 1993a, Huang 1993b, Gegg 2002, Huber 2002, Huang 2000, Yang 2002, Shukla 2000]; ATP + L-Glu + S-methyl-L-Cys -> ADP + phosphate + gamma-L-Glu-S-methyl-L-Cys [Huang 1988]; ATP + alpha-methylglutamate + L-Cys -> ADP + phosphate + alpha-methylglutamyl-L-Cys (i.e. 2-amino-2-methylpentanedioate) [Seelig 1985b]; ATP + beta-aminoglutarate + L-Cys -> ADP + phosphate + beta-aminoglutaryl-L-Cys (i.e. 3-aminopentanedioate) [Seelig 1985b]; ATP + beta-methylglutamate + L-Cys -> ADP + phosphate + beta-methylglutamyl-L-Cys (i.e. 2-amino-3-methylpentanedioate) [Seelig 1985b]; ATP + D-Glu + L-Cys -> ADP + phosphate + D-Glu-L-Cys [Seelig 1985b]; ATP + L-Glu + DL-allylglycine -> ADP + phosphate + gamma-L-Glu-DL-allylglycine [Seelig 1985b, Orlowski 1971]; ATP + L-Glu + hydroxylamine -> ADP + phosphate + gamma-L-Glu-hydroxylamine (slow reaction rate) [Seelig 1985b]; ATP + L-Glu + L-Ala -> ADP + phosphate + gamma-L-Glu-L-Ala [Seelig 1985b, Orlowski 1971]; ATP + L-Glu + L-homocysteine -> ADP + phosphate + gamma-L-Glu-L-homocysteine [Seelig 1985b, Orlowski 1971]; ATP + L-Glu + L-norvaline -> ADP + phosphate + gamma-L-Glu-L-norvaline [Seelig 1985b]; ATP + L-Glu + L-Thr -> ADP + phosphate + gamma-L-Glu-L-Thr [Seelig 1985b, Orlowski 1971]; ATP + N-methyl-L-glutarate + L-Cys -> ADP + phosphate + N-methyl-L-glutaryl-L-Cys [Seelig 1985b, Sekura 1977]; ATP + beta-Glu + L-Cys -> ADP + phosphate + beta-Glu-L-Cys (17.6% of the activity relative to L-Glu) [Sekura 1977]; ATP + threo-beta-hydroxy-L-Glu + L-Cys -> ADP + phosphate + threo-beta-hydroxy-L-Glu-L-Cys [Sekura 1977]; ATP + alpha-methyl-L-glutamate + 2-aminobutyrate -> ADP + phosphate + gamma-L-glutamyl-2-aminobutyrate [Chang 1994]; ATP + alpha-methyl-DL-glutamate + L-alpha-aminobutyrate => ADP + phosphate + alpha-methyl-DL-glutamyl-L-alpha-aminobutyrate [Griffith 1999]; ATP + beta-glutamate + L-alpha-aminobutyrate => ADP + phosphate + beta-glutamyl-L-alpha-aminobutyrate [Griffith 1999]

References:
[Huang 1988] Huang, C.S.; Moore, W.R.; Meister, A. On the active site thiol of gamma-glutamylcysteine synthetase: relationship to catalysis, inhibition, and regulation (1988), Proc. Natl. Acad. Sci. USA, 85, 2464-2468.
[Moore 1987] Moore, W.; Wiener, H.L.; Meister, A. Inactivation of gamma-glutamylcysteine synthetase, but not of glutamine synthetase, by S-sulfocysteine and S-sulfohomocysteine (1987), J. Biol. Chem., 262, 16771-16777.
[Seelig 1985a] Seelig, G.F.; Meister.A. gamma-Glutamylcysteine synthetase from erythrocytes (1985), Methods Enzymol., 113, 390-392.
[Seelig 1985b] Seelig, G.F.; Meister, A. Glutathione biosynthesis: gamma-Glutamylcysteine synthetase from rat kidney (1985), Methods Enzymol., 113, 379-390.
[Seelig 1984a] Seelig, G.F.; Simondsen, R.P.; Meister, A. Reversible dissociation of gamma-glutamylcysteine synthetase into two subunits (1984), J. Biol. Chem., 259, 9345-9347.
[Seelig 1984b] Seelig, G.F.; Meister, A. gamma-Glutamylcysteine synthetase from erythrocytes (1984), Anal. Biochem., 141, 510-514.
[Seelig 1984c] Seelig, G.F.; Meister, A. gamma-Glutamylcysteine synthetase. Interaction of an essential sulfhydryl group (1984), J. Biol. Chem., 259, 3534-3538.
[Griffith 1979a] Griffith, O.W.; Meister, A. Potent and specific inhibition of glutathione synthesis by buthionine sulfoximine (S-n-butyl homocysteine sulfoximine) (1979), J. Biol. Chem., 254, 7558-7560.
[Griffith 1979b] Griffith, O.W.; Anderson, M.E.; Meister, A. Inhibition of glutathione biosynthesis by prothionine sulfoximine (S-n-propyl homocysteine sulfoximine), a selective inhibitor of gamma-glutamylcysteine synthetase (1979), J. Biol. Chem., 254, 1205-1210.
[Sekura 1977] Sekura, R.; Meister, A. gamma-Glutamylcysteine synthetase. Further purification, half of the sites" reactivity, subunits, and specificity (1977), J. Biol. Chem., 252, 2599-2605.
[Orlowski 1971] Orlowski, M.; Meister, A. gamma-Glutamylcysteine synthetase (rat kidney) (1971), Methods Enzymol., 17B, 495-500.
[Richman 1973] Richman, P.G.; Orlowski, M.; Meister, A. Inhibition of gamma-glutamylcysteine synthetase by L-methionine-S-sulfoximine (1973), J. Biol. Chem., 248, 6684-6690.
[Davis 1973] Davis, J.S.; Balinsky, J.B.; Harington, J.S.; Shepherd, J.B. Assay, purification, properties and mechanism of action of gamma-glutamylcysteine synthetase from the liver of the rat and Xenopus laevis (1973), Biochem. J., 133, 667-678.
[Yip 1976] Yip, B.; Rudolph, F.B. The kinetic mechanism of rat kidney gamma-glutamylcysteine synthetase (1976), J. Biol. Chem., 251, 3563-3568.
[Simondsen 1986] Simondsen, R.P.; Meister, A. Interaction of the D-isomer of gamma-methylene glutamate with an active site thiol of gamma-glutamylcysteine synthetase (1986), J. Biol. Chem., 261, 17134-17137.
[Chang 1996] Chang, L. The functional involvement of Lys-38 in the heavy subunit of rat kidney gamma-glutamylcysteine synthetase: chemical modification and mutagenesis studies (1996), J. Protein Chem., 15, 321-326.
[Sriram 1993] Sriram, R.; Ali-Osman, F. Purification and biochemical characterization of gamma-glutamylcysteine synthetase from a human malignant astrocytoma cell line (1993), Biochem. Mol. Biol. Int., 30, 1053-1060.
[Chang 1994] Chang, L.; Chang, C. Biochemical regulation of the activity of gamma-glutamylcysteine synthetase from rat liver and kidney by glutathione (1994), Biochem. Mol. Biol. Int., 32, 697-703.
[Huang 1993a] Huang, C.S.; Anderson, M.E.; Meister, A. Amino acid sequence and function of the light subunit of rat kidney gamma-glutamylcysteine synthetase (1993), J. Biol. Chem., 268, 20578-20583.
[Huang 1993b] Huang, C.S.; Chang, L.S.; Anderson, M.E.; Meister, A. Catalytic and regulatory properties of the heavy subunit of rat kidney gamma-glutamylcysteine synthetase (1993), J. Biol. Chem., 268, 19675-19680.
[Griffith 1999] Griffith, O.W.; Mulcahy, R.T. The enzymes of glutathione synthesis: gamma-glutamylcysteine synthetase (1999), Adv. Enzymol. Relat. Areas Mol. Biol., 73, 209-267.
[Gegg 2002] Gegg, M.E.; Clark, J.B.; Heales, S.J.R. Determination of glutamate-cysteine ligase (gamma-glutamylcysteine synthetase) activity by high-performance liquid chromatography and electrochemical detection (2002), Anal. Biochem., 304, 26-32.
[Tu 1998a] Tu, Z.; Anders, M.W. Expression and characterization of human glutamate-cysteine ligase (1998), Arch. Biochem. Biophys., 354, 247-254.
[Huber 2002] Huber, W.W.; Scharf, G.; Rossmanith, W.; Prustomersky, S.; Grasl-Kraupp, B.; Peter, B.; Turesky, R.J.; Schulte-Hermann, R. The coffee components kahweol and cafestol induce g-glutamylcysteine synthetase, the rate limiting enzyme of chemoprotective glutathione synthesis, in several organs of the rat (2002), Arch. Toxicol., 75, 685-694.
[Tu 1998b] Tu, Z.; Anders, M.W. Identification of an important cysteine residue in human glutamate-cysteine ligase catalytic subunit by site-directed mutagenesis (1998), Biochem. J., 336, 675-680.
[Wild 1999] Wild, A.C.; Mulcahy, R.T. Pyrrolidine dithiocarbamate up-regulates the expression of the genes encoding the catalytic and regulatory subunits of gamma-glutamylcysteine synthetase and increases intracellular glutathione levels (1999), Biochem. J., 338, 659-665.
[Huang 2000] Huang, Z.A.; Yang, H.; Chen, C.; Zeng, Z.; Lu, S.C. Inducers of gamma-glutamylcysteine synthetase and their effects on glutathione synthetase expression (2000), Biochim. Biophys. Acta, 1493, 48-55.
[Hamilton 2003] Hamilton, D.; Wu, J.H.; Alaoui-Jamali, M.; Batist, G. A novel missense mutation in the gamma-glutamylcysteine synthetase catalytic subunit gene causes both decreased enzymatic activity and glutathione production (2003), Blood, 102, 725-730.
[Myhrstad 2002] Myhrstad, M.C.; Carlsen, H.; Nordstrom, O.; Blomhoff, R.; Moskaug, J.O. Flavonoids increase the intracellular glutathione level by transactivation of the gamma-glutamylcysteine synthetase catalytical subunit promoter (2002), Free Radic. Biol. Med., 32, 386-393.
[Dickinson 2002] Dickinson, D.A.; Iles, K.E.; Watanabe, N.; Iwamoto, T.; Zhang, H.; Krzywanski, D.M.; Forman, H.J. 4-Hydroxynonenal induces glutamate cysteine ligase through JNK in HBE1 cells (2002), Free Radic. Biol. Med., 33, 974-987.
[Wild 2000] Wild, A.C.; Mulcahy, R.T. Regulation of gamma-glutamylcysteine synthetase subunit gene expression: insights into transcriptional control of antioxidant defenses (2000), Free Radic. Res., 32, 281-301.
[Mari 2000] Mari, M.; Cederbaum, A.I. CYP2E1 overexpression in HepG2 cells induces glutathione synthesis by transcriptional activation of gamma-glutamylcysteine synthetase (2000), J. Biol. Chem., 275, 15563-15571.
[Yang 2002] Yang, H.; Zeng, Y.; Lee, T.D.; Yang, Y.; Ou, X.; Chen, L.; Haque, M.; Rippe, R.; Lu, S.C. Role of AP-1 in the coordinate induction of rat glutamate-cysteine ligase and glutathione synthetase by tert-butylhydroquinone (2002), J. Biol. Chem., 277, 35232-35239.
[Misra 1998] Misra, I.; Griffith, O.W. Expression and purification human g-glutamylcysteine synthetase (1998), Protein Expr. Purif., 13, 268-276.
[Shukla 2000] Shukla, G.S.; Chiu, J.; Hart, B.A. Enhanced expression of pulmonary gamma-glutamylcysteine synthetase heavy subunit in rats exposed to cadmium aerosols (2000), Toxicol. Appl. Pharmacol., 163, 249-259.
[Walsh 2001] Walsh, A.C.; Feulner, J.A.; Reilly, A. Evidence for functionally significant polymorphism of human glutamate cysteine ligase catalytic subunit: association with glutathione levels and drug resistance in the National Cancer Institute tumor cell line panel (2001), Toxicol. Sci., 61, 218-223.
[Tsai-Turton 2005] Tsai-Turton, M.; Luderer, U. Gonadotropin regulation of glutamate cysteine ligase catalytic and modifier subunit expression in rat ovary is subunit and follicle stage specific (2005), Am. J. Physiol., 289, E391-402.
[Lee 2006] Lee, J.I.; Kang, J.; Stipanuk, M.H. Differential regulation of glutamate-cysteine ligase subunit expression and increased holoenzyme formation in response to cysteine deprivation (2006), Biochem. J., 393, 181-190.
[Tiitto 2004] Tiitto, L.H.; Peltoniemi, M.J.; Kaarteenaho-Wiik, R.L.; Soini, Y.M.; Paakko, P.K.; Sormunen, R.T.; Kinnula, V.L. Cell-specific regulation of gamma-glutamylcysteine synthetase in human interstitial lung diseases (2004), Hum. Pathol., 35, 832-839.
[Chik 2005] Chik, K.; Flourie, F.; Arab, K.; Steghens, J.P. Kinetic measurement by LC/MS of gamma-glutamylcysteine ligase activity (2005), J. Chromatogr. B, 827, 32-38.
[Hansen 2004] Hansen, J.M.; Lee, E.; Harris, C. Spatial activities and induction of glutamate-cysteine ligase (GCL) in the postimplantation rat embryo and visceral yolk sac (2004), Toxicol. Sci., 81, 371-378.
[Dasgupta 2007] Dasgupta, A.; Das, S.; Sarkar, P.K. Thyroid hormone promotes glutathione synthesis in astrocytes by up regulation of glutamate cysteine ligase through differential stimulation of its catalytic and modulator subunit mRNAs (2007), Free Radic. Biol. Med., 42, 617-626.
[Das 2006] Das, G.C.; Bacsi, A.; Shrivastav, M.; Hazra, T.K.; Boldogh, I. Enhanced gamma-glutamylcysteine synthetase activity decreases drug-induced oxidative stress levels and cytotoxicity (2006), Mol. Carcinog., 45, 635-647.
[Benassi 2007] Benassi, B.; Zupi, G.; Biroccio, A. gamma-Glutamylcysteine synthetase mediates the c-Myc-dependent response to antineoplastic agents in melanoma cells (2007), Mol. Pharmacol., 72, 1015-1023.
[Rinna 2008] Rinna, A.; Forman, H.J. SHP-1 inhibition by 4-hydroxynonenal activates Jun N-terminal kinase and glutamate cysteine ligase (2008), Am. J. Respir. Cell Mol. Biol., 39, 97-104.
[Siedlinski 2008] Siedlinski, M.; Postma, D.S.; van Diemen, C.C.; Blokstra, A.; Smit, H.A.; Boezen, H.M. Lung function loss, smoking, vitamin C intake, and polymorphisms of the glutamate-cysteine ligase genes (2008), Am. J. Respir. Crit. Care Med., 178, 13-19.
[Kishi 2008] Kishi, T.; Ikeda, M.; Kitajima, T.; Yamanouchi, Y.; Kinoshita, Y.; Kawashima, K.; Inada, T.; Harano, M.; Komiyama, T.; Hori, T.; Yamada, M.; Iyo, M.; Sora, I.; Sekine, Y.; Ozaki, N.; Ujike, H.; Iwata, N. Glutamate cysteine ligase modifier (GCLM) subunit gene is not associated with methamphetamine-use disorder or schizophrenia in the Japanese population (2008), Ann. N. Y. Acad. Sci., 1139, 63-69.
[Zhang 2008] Zhang, H.; Shih, A.; Rinna, A.; Forman, H.J. Resveratrol and 4-hydroxynonenal act in concert to increase glutamate cysteine ligase expression and glutathione in human bronchial epithelial cells (2008), Arch. Biochem. Biophys., 481, 110-115.
[Wu 2008] Wu, H.; White, C.C.; Isanhart, J.P.; McBride, T.J.; Kavanagh, T.J.; Hooper, M.J. Optimization and application of glutamate cysteine ligase measurement in wildlife species (2008), Ecotoxicol. Environ. Saf., 72, 572-578.
[Chappell 2008] Chappell, S.; Daly, L.; Morgan, K.; Guetta-Baranes, T.; Roca, J.; Rabinovich, R.; Lotya, J.; Millar, A.B.; Donnelly, S.C.; Keatings, V.; MacNee, W.; Stolk, J.; Hiemstra, P.S.; Miniati, M.; Monti, S.; OConnor, C.M.; Kalsheker, N. Genetic variants of microsomal epoxide hydrolase and glutamate-cysteine ligase in COPD (2008), Eur. Respir. J., 32, 931-937.
[Pereda 2008] Pereda, J.; Escobar, J.; Sandoval, J.; Rodriguez, J.L.; Sabater, L.; Pallardo, F.V.; Torres, L.; Franco, L.; Vina, J.; Lopez-Rodas, G.; Sastre, J. Glutamate cysteine ligase up-regulation fails in necrotizing pancreatitis (2008), Free Radic. Biol. Med., 44, 1599-1609.
[Langston 2008] Langston, W.; Circu, M.L.; Aw, T.Y. Insulin stimulation of gamma-glutamylcysteine ligase catalytic subunit expression increases endothelial GSH during oxidative stress: Influence of low glucose (2008), Free Radic. Biol. Med., 45, 1591-1599.
[Nichenametla 2008] Nichenametla, S.N.; Ellison, I.; Calcagnotto, A.; Lazarus, P.; Muscat, J.E.; Richie, J.P. Functional significance of the GAG trinucleotide-repeat polymorphism in the gene for the catalytic subunit of gamma-glutamylcysteine ligase (2008), Free Radic. Biol. Med., 45, 645-650.
[Franklin 2008] Franklin, C.C.; Backos, D.S.; Mohar, I.; White, C.C.; Forman, H.J.; Kavanagh, T.J. Structure, function, and post-translational regulation of the catalytic and modifier subunits of glutamate cysteine ligase (2008), Mol. Aspects Med., 30, 86-98.
[Kaufmann 2008] Kaufmann, Y.; Todorova, V.K.; Luo, S.; Klimberg, V.S. Glutamine affects glutathione recycling enzymes in a DMBA-induced breast cancer model (2008), Nutr. Cancer, 60, 518-525.
[Liu 2008] Liu, X.P.; Goldring, C.E.; Wang, H.Y.; Copple, I.M.; Kitteringham, N.R.; Park, B.K.; Wei, W. Extract of Ginkgo biloba induces glutamate cysteine ligase catalytic subunit (GCLC) (2008), Phytother. Res., 22, 367-371.
[Asano 2009] Asano, T.; Tsutsuda-Asano, A.; Fukunaga, Y. Indomethacin overcomes doxorubicin resistance by decreasing intracellular content of glutathione and its conjugates with decreasing expression of gamma-glutamylcysteine synthetase via promoter activity in doxorubicin-resistant leukemia cells (2009), Cancer Chemother. Pharmacol., 64, 715-721.
[Petrovic 2009] Petrovic, V.; Buzadzic, B.; Korac, A.; Vasilijevic, A.; Jankovic, A.; Korac, B. L-Arginine supplementation induces glutathione synthesis in interscapular brown adipose tissue through activation of glutamate-cysteine ligase expression: The role of nitric oxide (2009), Chem. Biol. Interact., 182, 204-212.
[Jackson 2010] Jackson, R.M.; Gupta, C. Hypoxia and kinase activity regulate lung epithelial cell glutathione (2010), Exp. Lung Res., 36, 45-56.
[Biterova 2009] Biterova, E.I.; Barycki, J.J. Mechanistic details of glutathione biosynthesis revealed by crystal structures of Saccharomyces cerevisiae glutamate cysteine ligase (2009), J. Biol. Chem., 284, 32700-32708.
[Kumar 2010] Kumar, A.; Bachhawat, A.K. A futile cycle, formed between two ATP-dependant gamma-glutamyl cycle enzymes, gamma-glutamyl cysteine synthetase and 5-oxoprolinase: the cause of cellular ATP depletion in nephrotic cystinosis? (2010), J. Biosci., 35, 21-25.
[Oliveira 2010] Oliveira, C.P.; Stefano, J.T.; Cavaleiro, A.M.; Zanella Fortes, M.A.; Vieira, S.M.; Rodrigues Lima, V.M.; Santos, T.E.; Santos, V.N.; de Azevedo Salgado, A.L.; Parise, E.R.; Ferreira Alves, V.A.; Carrilho, F.J.; Correa-Giannella, M.L. Association of polymorphisms of glutamate-cystein ligase and microsomal triglyceride transfer protein genes in non-alcoholic fatty liver disease (2010), J. Gastroenterol. Hepatol., 25, 357-361.
[Chen 2010] Chen, C.N.; Brown-Borg, H.M.; Rakoczy, S.G.; Ferrington, D.A.; Thompson, L.V. Aging impairs the expression of the catalytic subunit of glutamate cysteine ligase in soleus muscle under stress (2010), J. Gerontol. A Biol. Sci. Med. Sci., 65, 129-137.
[Cortes-Wanstreet 2009] Cortes-Wanstreet, M.M.; Giedzinski, E.; Limoli, C.L.; Luderer, U. Overexpression of glutamate-cysteine ligase protects human COV434 granulosa tumour cells against oxidative and gamma-radiation-induced cell death (2009), Mutagenesis, 24, 211-224.
[Hosomi 2010] Hosomi, H.; Akai, S.; Minami, K.; Yoshikawa, Y.; Fukami, T.; Nakajima, M.; Yokoi, T. An in vitro drug-induced hepatotoxicity screening system using CYP3A4-expressing and gamma-glutamylcysteine synthetase knockdown cells (2010), Toxicol. In Vitro, 24, 1032-1038.
[Morita 2009] Morita, M.; Akai, S.; Hosomi, H.; Tsuneyama, K.; Nakajima, M.; Yokoi, T. Drug-induced hepatotoxicity test using gamma-glutamylcysteine synthetase knockdown rat (2009), Toxicol. Lett., 189, 159-165.
[Park 2010b] Park, S.H.; Jang, J.H.; Chen, C.Y.; Na, H.K.; Surh, Y.J. A formulated red ginseng extract rescues PC12 cells from PCB-induced oxidative cell death through Nrf2-mediated upregulation of heme oxygenase-1 and glutamate cysteine ligase (2010), Toxicology, 278, 131-139.
[Willis 2011] Willis, M.N.; Liu, Y.; Biterova, E.I.; Simpson, M.A.; Kim, H.; Lee, J.; Barycki, J.J. Enzymatic defects underlying hereditary glutamate cysteine ligase deficiency are mitigated by association of the catalytic and regulatory subunits (2011), Biochemistry, 50, 6508-6517.
[Huang 2010] Huang, J.Y.; Chuang, J.I. Fibroblast growth factor 9 upregulates heme oxygenase-1 and gamma-glutamylcysteine synthetase expression to protect neurons from 1-methyl-4-phenylpyridinium toxicity (2010), Free Radic. Biol. Med., 49, 1099-1108.
[Backos 2011] Backos, D.S.; Fritz, K.S.; Roede, J.R.; Petersen, D.R.; Franklin, C.C. Posttranslational modification and regulation of glutamate-cysteine ligase by the alpha,beta-unsaturated aldehyde 4-hydroxy-2-nonenal (2011), Free Radic. Biol. Med., 50, 14-26.
[Sikalidis 2014] Sikalidis, A.K.; Mazor, K.M.; Lee, J.I.; Roman, H.B.; Hirschberger, L.L.; Stipanuk, M.H. Upregulation of capacity for glutathione synthesis in response to amino acid deprivation: regulation of glutamate-cysteine ligase subunits (2014), Amino Acids, 46, 1285-1296.
[Ferguson 2016] Ferguson, G.; Bridge, W. Glutamate cysteine ligase and the age-related decline in cellular glutathione the therapeutic potential of gamma-glutamylcysteine (2016), Arch. Biochem. Biophys., 593, 12-23 .
[Li 2014] Li, M.; Zhang, Z.; Yuan, J.; Zhang, Y.; Jin, X. Altered glutamate cysteine ligase expression and activity in renal cell carcinoma (2014), Biomed. Rep., 2, 831-834 .
[Song 2014] Song, W.; Yuan, J.; Zhang, Z.; Li, L.; Hu, L. Altered glutamate cysteine ligase activity in peripheral blood mononuclear cells from patients with systemic lupus erythematosus (2014), Exp. Ther. Med., 8, 195-200 .
[Dequanter 2016] Dequanter, D.; van de Velde, M.; Bar, I.; Nuyens, V.; Rousseau, A.; Nagy, N.; Vanhamme, L.; Vanhaeverbeek, M.; Brohee, D.; Delree, P.; Boudjeltia, K.; Lothaire, P.; Uzureau, P. Nuclear localization of glutamate-cysteine ligase is associated with proliferation in head and neck squamous cell carcinoma (2016), Oncol. Lett., 11, 3660-3668 .
[Lin 2018] Lin, L.C.; Chen, C.F.; Ho, C.T.; Liu, J.J.; Liu, T.Z.; Chern, C.L. gamma-Glutamylcysteine synthetase (gamma-GCS) as a target for overcoming chemo- and radio-resistance of human hepatocellular carcinoma cells (2018), Life Sci., 198, 25-31.